MNXR168650: [Wnt protein] O-palmitoleoyl-L-serine hydrolase

Reaction: [Wnt protein]-L-serine (MNXM1090256) + (9Z)-hexadecenoate (MNXM1107900) = [Wnt protein]-O-(9Z)-hexadecenoyl-L-serine (MNXM1090257) + H2O (WATER)
Not balanced or not checked.
Compounds:
- [Wnt protein]-L-serine (MNXM1090256; rheaG:11170)
- (9Z)-hexadecenoate (MNXM1107900; chebi:32372), C16H29O2, charge -1, SMILES CCCCCC/C=C\CCCCCCCC(=O)[O-]
- [Wnt protein]-O-(9Z)-hexadecenoyl-L-serine (MNXM1090257; rheaG:11171)
- H2O (WATER; mnx:WATER), H2O, charge 0, SMILES [H]O[H]
EC numbers: 3.1.1.98 ([Wnt protein] O-palmitoleoyl-L-serine hydrolase)

The same reaction in each source database:
- Rhea 45340: [Wnt protein]-O-(9Z)-hexadecenoyl-L-serine + H2O = [Wnt protein]-L-serine + (9Z)-hexadecenoate + H(+)
